Curated chemical-gene interactions, Comparative Toxicogenomics Database
Organism: organism not stated

The compound binds to protein:
- EP300 (PMID 25325435)

The compound results in decreased activity of protein:
- EP300 (PMID 20534345)

Effects on cell and tissue processes:
- the compound promotes the reaction [TNFSF10 protein results in increased apoptotic process], in Liver, Cell Line, Tumor (PMID 26676548)
- the compound results in decreased cell population proliferation, in Liver, Cell Line, Tumor (PMID 26676548)

Compound: 4-(4-((5-(4,5-dimethyl-2-nitrophenyl)-2-furanyl)methylene)-4,5-dihydro-3-methyl-5-oxo-1H-pyrazol-1-yl)benzoic acid (MeSH C584509)
